yqjPQ-dsdA-coaA-yqjT
Bacillus subtilis 168, DBTBS 4.1

Genes
Genes Synonyms Direction Genome position Function COG ID
yqjP
- 2471787..2472746 COG0491R
yqjQ
- 2471002..2471781 COG0300R
dsdA yqjR - 2469580..2470926 COG3048E
coaA yqjS - 2468549..2469508 COG1072H
yqjT
- 2468159..2468545 COG0346E

Operon evidence: Northern blotting
Reference: BSORF
Comments: Northern blotting results in BSORF suggest the existence of an internal promoter in front of coaA

Promoters

No Data

Terminator

Terminator sequence Absolute position Position from stop codon Free energy [kcal/mol] Downstream of
GTTTGCGGGAGAGATTCATTCTCTTCCGTTTTTTATTTAAAGC
     >>>>>>>>>     <<<<<<<<<
2467962..2467984
175..197
-14.4
yqjT
